EC 6.3.4.14: biotin carboxylase (BRENDA) (part 3 of 4)
Reaction: ATP + [biotin carboxyl-carrier protein]-biotin-N6-L-lysine + hydrogencarbonate- = ADP + phosphate + [biotin carboxyl-carrier protein]-carboxybiotin-N6-L-lysine

Protein in Pisum sativum: studied in [Shorrosh 1995]; cv. Little Marvel [Thelen 2002]
Natural substrates and products in Pisum sativum: pathway from acetyl-CoA to long-chain fatty acids, developmental regulation of enzyme [Thelen 2002]
Substrates and products in Pisum sativum: ATP + biotin-carboxyl-carrier protein + HCO3- -> ADP + phosphate + carboxybiotin-carboxyl-carrier protein [Shorrosh 1995]; ATP + biotin-carboxyl-carrier protein + HCO3- -> ADP + phosphate + carboxybiotin-carboxyl-carrier protein (BC component of the multisubunit complex acetyl-CoA carboxylase, BC catalyzes the ATP-dependent carboxylation of the biotinyl moiety on biotin carboxyl carrier protein) [Thelen 2002]; ATP + d-biotin + HCO3- -> ADP + phosphate + carboxy-d-biotin (BC component of the multisubunit complex of acetyl-CoA carboxylase) [Thelen 2002]
Cofactors in Pisum sativum: ATP (ATP-dependent) [Thelen 2002]
Localisation in Pisum sativum: plastid [Shorrosh 1995]; chloroplast (BC is present in the major plastid compartments envelopes, stroma and thylakoids, but predominantly localized in the stroma, presumably due to partial dissociation as a result of the isolation procedure) [Thelen 2002]; membrane (might be associated with the membrane, BC of the undissociated complex acetyl-CoA carboxylase) [Thelen 2002]
Source tissue in Pisum sativum: leaf (developing, 7 days old) [Thelen 2002]; seed (7 days old) [Thelen 2002]
pH optimum in Pisum sativum: 8 (assay at) [Thelen 2002]
Temperature optimum in Pisum sativum: 25 °C (assay at) [Thelen 2002]
Purification in Pisum sativum: partial [Thelen 2002]

Protein in Pseudomonas aeruginosa: studied in [Best 1993, Mochalkin 2008]
Natural substrates and products in Pseudomonas aeruginosa: ATP + biotin-carboxyl-carrier protein + CO2 -> ADP + phosphate + carboxybiotin-carboxyl-carrier protein [Mochalkin 2008]
Substrates and products in Pseudomonas aeruginosa: ATP + biotin-carboxyl-carrier protein + HCO3- -> ADP + phosphate + carboxybiotin-carboxyl-carrier protein [Best 1993]; active site structure, substrate binding and structure-function relationship analysis, overview [Mochalkin 2008]
Cofactors in Pseudomonas aeruginosa: ATP [Mochalkin 2008]
Metals and ions in Pseudomonas aeruginosa: Mg2+ (binding sites structure) [Mochalkin 2008]
Activators (+) in Pseudomonas aeruginosa: biotin (substrate induced synergism, the reaction inpresence of biotin is 1100fold faster than in its absence) [Mochalkin 2008]
Subunits in Pseudomonas aeruginosa: dimer (homodimer) [Mochalkin 2008]
Crystal structure in Pseudomonas aeruginosa: recombinant apoenzyme or enzyme in complex with ATP analogue AMP-PCP, sitting drop vapour diffusion, from 0.1 M HEPES, pH 7.0, 0.2 M MgCl2, 15-20% PEG 3350, and 10% ethylene glycol in the well solution, X-ray diffraction structure determination and analysis at 2.4 A resolution, structure modelling [Mochalkin 2008]
Cloning in Pseudomonas aeruginosa: expression in Escherichia coli [Best 1993]; gene accC, expression in Escherichia coli srrain BL21-AI as His-tagged enzyme [Mochalkin 2008]
Purification in Pseudomonas aeruginosa: recombinant His-tagged enzyme from Escherichia coli srrain BL21-AI by nickel affinity and anion exchange chromatography, and gel filtration [Mochalkin 2008]

Protein in Sulfuracidifex metallicus: accC (O52602) [Burton 1999]; accC (O52602) (gene accC) [Auguet 2008]
Natural substrates and products in Sulfuracidifex metallicus: ATP + biotin-carboxyl-carrier protein + CO2 -> ADP + phosphate + carboxybiotin-carboxyl-carrier protein [Auguet 2008]
Substrates and products in Sulfuracidifex metallicus: the biotin carboxylase is a subunit of the acetyl CoA carboxylase, ACCase [Auguet 2008]
Cofactors in Sulfuracidifex metallicus: ATP [Auguet 2008]
Metals and ions in Sulfuracidifex metallicus: Mg2+ [Auguet 2008]
Subunits in Sulfuracidifex metallicus: x * 60000, SDS-PAGE, x * 58235, calculated [Burton 1999]
Molecular weight in Sulfuracidifex metallicus: 58235 Da (x * 60000, SDS-PAGE, x * 58235, calculated) [Burton 1999]; 60000 Da (x * 60000, SDS-PAGE, x * 58235, calculated) [Burton 1999]
Cloning in Sulfuracidifex metallicus: gene accC, DNA and amino acid sequence determination, analysis, and comparison, phylogenetic analysis, and denaturing gradient gel electrophoresis genetic fingerprinting method development and evaluation, overview [Auguet 2008]
Names used in Sulfuracidifex metallicus: biotin carboxylase [Auguet 2008]

Protein in Geobacillus thermodenitrificans: studied in [Sueda 2004, Kondo 2007]
Substrates and products in Geobacillus thermodenitrificans: ATP + biotin + HCO3- -> ADP + phosphate + carboxybiotin [Sueda 2004]; ATP + biotin-carboxyl-carrier protein + CO2 -> ADP + phosphate + carboxybiotin-carboxyl-carrier protein [Sueda 2004]
KM in Geobacillus thermodenitrificans: 50.9 mM for biotin (recombinant biotin carboxylase domain of pyruvate carboxylase) [Sueda 2004]; 62.2 mM for CO2 (recombinant biotin carboxylase domain of pyruvate carboxylase) [Sueda 2004]
Subunits in Geobacillus thermodenitrificans: dimer [Kondo 2007]
Crystal structure in Geobacillus thermodenitrificans: the biotin carboxylase domain of pyruvate carboxylase from Bacillus thermodenitrificans is crystallized in an orthorhombic form (space group P2(1)2(1)2(1)), with unit-cell parameters a = 79.6 A, b = 116.0 A, c = 115.7 A by hanging-drop vapour-diffusion method. Two biotin carboxylase protomers are contained in the asymmetric unit. Diffraction data are collected at -173°C and the crystal structure is solved by the molecular-replacement method and refined against reflections in the 20.02.4 A resolution range [Kondo 2007]
Cloning in Geobacillus thermodenitrificans: expression of biotin carboxylase domain of pyruvate carboxylase in Escherichia coli [Sueda 2004]
Purification in Geobacillus thermodenitrificans: recombinant biotin carboxylase domain of pyruvate carboxylase [Sueda 2004]
Names used in Geobacillus thermodenitrificans: biotin carboxylase (domain of pyruvate carboxylase) [Sueda 2004]

Protein in Aquifex aeolicus: studied in [Kondo 2004]
Natural substrates and products in Aquifex aeolicus: BC subunit of pyruvate carboxylase, which is involved in gluconeogenesis [Kondo 2004]
Substrates and products in Aquifex aeolicus: ATP + biotin-carboxyl-carrier protein + HCO3- -> ADP + phosphate + carboxybiotin-carboxyl-carrier protein (BC subunit of pyruvate carboxylase, BC/active site structure) [Kondo 2004]
Cofactors in Aquifex aeolicus: ATP (structure of the ATP-binding site) [Kondo 2004]
Subunits in Aquifex aeolicus: dimer (2 * 50000) [Kondo 2004]
Molecular weight in Aquifex aeolicus: 50000 Da (2 * 50000) [Kondo 2004]
Crystal structure in Aquifex aeolicus: hanging-drop vapor-diffusion method, X-ray analysis [Kondo 2004]
Cloning in Aquifex aeolicus: overexpression in Escherichia coli JM109 [Kondo 2004]
Purification in Aquifex aeolicus: recombinant enzyme [Kondo 2004]
Names used in Aquifex aeolicus: PC-beta (BC subunit of pyruvate carboxylase) [Kondo 2004]

Protein in Haemophilus influenzae: studied in [Mochalkin 2009, Brylinski 2014]; accC (P43873) [Broussard 2015]
Substrates and products in Haemophilus influenzae: during the catalytic mechanism, the binding pocket that binds tetrahedral phosphate also accommodates and stabilizes a tetrahedral dianionic transition state resulting from direct transfer of CO2 from the carboxyphosphate intermediate to biotin [Broussard 2015]
Inhibitors (-) in Haemophilus influenzae: 2-amino-N,N-dibenzyl-1,3-oxazole-5-carboxamide (minimal inhibitory concentration above 64 microg per ml for wild-type, 4 microg per ml for mutant with targeted knock-out of efflux pump acrA) [Mochalkin 2009]; 2-amino-N-(2,3-dihydro-1,4-benzodioxin-6-ylmethyl)-N-(2-methylbenzyl)-1,3-oxazole-5-carboxamide (minimal inhibitory concentration above 64 microg per ml for wild-type, 4 microg per ml for mutant with targeted knock-out of efflux pump acrA) [Mochalkin 2009]; 6-(2,6-dibromophenyl)pyrido[2,3-d]pyrimidine-2,7-diamine (minimal inhibitory concentration 0.125 microg per ml for wild-type, 0.125 microg per ml for mutant with targeted knock-out of efflux pump acrA) [Mochalkin 2009]; docking studies of amino-oxazole inhibitors to biotin carboxylase from Escherichia coli, Haemophilus influenzae, Pseudomonas aeruginosa, Enterococcus faecalis, Staphylococcus aureus and others. Binding of the amino-oxazole anchor is stabilized by a network of hydrogen bonds to residues 201, 202 and 204. Halogenated aromatic moieties attached to the amino-oxazole scaffold enhance interactions with a hydrophobic pocket formed by residues 157, 169, 171 and 203. Larger substituents reach deeper into the binding pocket to form additional hydrogen bonds with the side chains of residues 209 and 233 [Brylinski 2014]
Crystal structure in Haemophilus influenzae: in complex with hydrogencarbonate, the ATP analogue AMP-PCP, phosphonoacetamide and phosphonoformate, ADP and phosphate and the carboxybiotin analogue N1'-methoxycarbonyl biotin methyl ester. Hydrogencarbonate, phosphate, and the methyl ester of the carboxyl group of N1'-methoxycarbonyl biotin methyl ester all bind in the same pocket in the active site of biotin carboxylase [Broussard 2015]; in-silico docking studies of amino-oxazole inhibitors [Brylinski 2014]
Names used in Haemophilus influenzae: AccC [Broussard 2015]

Protein in Jatropha curcas: JCGZ_20184 (F2WMV4) [Gu 2011]
Expression in Jatropha curcas: expression of the accA, accB1, accC and accD genes in Jatropha endosperm varies greatly at different developmental stages. The peak expression of the four genes is observed at about 42 days after fertilization when storage lipids are synthesized at their maximal levels [Gu 2011]
Localisation in Jatropha curcas: chloroplast (sequence contains a potential 50-amino acid chloroplast transit peptide) [Gu 2011]
Source tissue in Jatropha curcas: endosperm (expression of the accA, accB1, accC and accD genes in Jatropha endosperm varies greatly at different developmental stages. The peak expression of the four genes is observed at about 42 days after fertilization when storage lipids are synthesized at their maximal levels) [Gu 2011]; leaf [Gu 2011]
Post-translational modification in Jatropha curcas: proteolytic modification (sequence contains a potential 50-amino acid chloroplast transit peptide) [Gu 2011]
Subunits in Jatropha curcas: x * 58300, calculated [Gu 2011]; biotin carboxylase contains three conserved domains, an N-terminal domain of carbamoyl-phosphate synthase L chain residues 73-181, a ATP binding domain of carbamoyl-phosphate synthase L chain, residues 186-395, and a C-terminal domain of biotin carboxylase [Gu 2011]
Molecular weight in Jatropha curcas: 58300 Da (x * 58300, calculated) [Gu 2011]
Names used in Jatropha curcas: AccC [Gu 2011]

Protein in Corynebacterium glutamicum: protein composed of two domains: an N-terminal biotin carboxylase and a C-terminal biotin-carboxyl-carrier protein [Jager 1996]; studied in [Peters-Wendisch 2012]
Natural substrates and products in Corynebacterium glutamicum: ATP + biotin-carboxyl-carrier protein + HCO3- -> ADP + phosphate + carboxybiotin-carboxyl-carrier protein [Peters-Wendisch 2012]
Substrates and products in Corynebacterium glutamicum: ATP + biotin-carboxyl-carrier protein + HCO3- -> ADP + phosphate + carboxybiotin-carboxyl-carrier protein [Jager 1996]
Cofactors in Corynebacterium glutamicum: ATP [Peters-Wendisch 2012]
Subunits in Corynebacterium glutamicum: x * 63400, calculation from nucleotide sequence, protein composed of two domains, an N-terminal biotin carboxylase and a C-terminal biotin-carboxyl-carrier protein [Jager 1996]
Molecular weight in Corynebacterium glutamicum: 63400 Da (x * 63400, calculation from nucleotide sequence, protein composed of two domains, an N-terminal biotin carboxylase and a C-terminal biotin-carboxyl-carrier protein) [Jager 1996]
Cloning in Corynebacterium glutamicum: gene encoding a protein composed of two domains, an N-terminal biotin carboxylase and a C-terminal biotin-carboxyl-carrier protein [Jager 1996]
Names used in Corynebacterium glutamicum: AccBC (biotin carboxylase/biotin carboxyl carrier protein subunit of acetyl CoA carboxylase) [Peters-Wendisch 2012]

Protein in Myxococcus xanthus: accA (Q9FAF5) (strain IFO13542/ATCC25232) [Kimura 2000]
Natural substrates and products in Myxococcus xanthus: AccA is a biotinylated protein mainly expressed in the exponential growth phase [Kimura 2000]
Substrates and products in Myxococcus xanthus: ATP + biotin-carboxyl-carrier protein + HCO3- -> ADP + phosphate + carboxybiotin-carboxyl-carrier protein (biotin carboxylase subunit AccA of acetyl-CoA carboxylase) [Kimura 2000]
Variants in Myxococcus xanthus: accA disruption mutant with a reduced growth rate and reduced acetyl-CoA carboxylase activity [Kimura 2000]
Subunits in Myxococcus xanthus: x * 61500, sequence calculation, x * 65000, SDS-PAGE [Kimura 2000]
Molecular weight in Myxococcus xanthus: 61500 Da (x * 61500, sequence calculation, x * 65000, SDS-PAGE) [Kimura 2000]; 65000 Da (x * 61500, sequence calculation, x * 65000, SDS-PAGE) [Kimura 2000]
Cloning in Myxococcus xanthus: accA gene, sequencing, expression in Escherichia coli, forms together with accB a two-gene operon [Kimura 2000]
Names used in Myxococcus xanthus: AccA (Myxococcus xanthus) [Kimura 2000]

Protein in Azotobacter vinelandii: accC (C1DLJ7) [Dimou 2012]
Natural substrates and products in Azotobacter vinelandii: ATP + biotin-carboxyl-carrier protein + HCO3- -> ADP + phosphate + carboxybiotin-carboxyl-carrier protein [Dimou 2012]
Cofactors in Azotobacter vinelandii: ATP [Dimou 2012]
Activators (+) in Azotobacter vinelandii: cyclophilin (cyclophilin stimulates the ATP hydrolysis activity of the enzyme (8fold stimulation of activity at 10fold molar excess over the enzyme)) [Dimou 2012]
Function in Azotobacter vinelandii: metabolism (the enzyme shows inhibitory effect of on the peptidyl-prolyl cis/trans isomerase activity of cyclophilin (49% inhibition at 40fold molar excess over ppiB). Conversely, cyclophilin stimulates the ATP hydrolysis activity of the enzyme) [Dimou 2012]
Cloning in Azotobacter vinelandii: expressed in Escherichia coli [Dimou 2012]
Purification in Azotobacter vinelandii: Ni-NTA column chromatography [Dimou 2012]
Names used in Azotobacter vinelandii: AccC (biotin carboxylase subunit of acetyl-CoA carboxylase) [Dimou 2012]

Protein in Acidianus brierleyi: DFR85_05890 (Q877I5) (gene accC) [Auguet 2008]
Natural substrates and products in Acidianus brierleyi: ATP + biotin-carboxyl-carrier protein + CO2 -> ADP + phosphate + carboxybiotin-carboxyl-carrier protein [Auguet 2008]
Substrates and products in Acidianus brierleyi: the biotin carboxylase is a subunit of the acetyl CoA carboxylase, ACCase [Auguet 2008]
Cofactors in Acidianus brierleyi: ATP [Auguet 2008]
Metals and ions in Acidianus brierleyi: Mg2+ [Auguet 2008]
Cloning in Acidianus brierleyi: gene accC, DNA and amino acid sequence determination, analysis, and comparison, phylogenetic analysis, and denaturing gradient gel electrophoresis genetic fingerprinting method development and evaluation, overview [Auguet 2008]
Names used in Acidianus brierleyi: biotin carboxylase [Auguet 2008]

Protein in Cenarchaeum symbiosum: CENSYa_1661 (A0RY62) (gene accC) [Auguet 2008]
Natural substrates and products in Cenarchaeum symbiosum: ATP + biotin-carboxyl-carrier protein + CO2 -> ADP + phosphate + carboxybiotin-carboxyl-carrier protein [Auguet 2008]
Substrates and products in Cenarchaeum symbiosum: the biotin carboxylase is a subunit of the acetyl CoA carboxylase, ACCase [Auguet 2008]
Cofactors in Cenarchaeum symbiosum: ATP [Auguet 2008]
Metals and ions in Cenarchaeum symbiosum: Mg2+ [Auguet 2008]
Cloning in Cenarchaeum symbiosum: gene accC, DNA and amino acid sequence determination, analysis, and comparison, phylogenetic analysis, and denaturing gradient gel electrophoresis genetic fingerprinting method development and evaluation, overview [Auguet 2008]
Names used in Cenarchaeum symbiosum: biotin carboxylase [Auguet 2008]

Protein in Chlorobium limicola / Chlorobium phaeobacteroides / Cupriavidus metallidurans / Cytophaga hutchinsonii / Methanococcales / Methanosarcinales / Sulfurisphaera tokodaii: gene accC [Auguet 2008]
Natural substrates and products in Chlorobium limicola / Chlorobium phaeobacteroides / Cupriavidus metallidurans / Cytophaga hutchinsonii / Methanococcales / Methanosarcinales / Sulfurisphaera tokodaii: ATP + biotin-carboxyl-carrier protein + CO2 -> ADP + phosphate + carboxybiotin-carboxyl-carrier protein [Auguet 2008]
Substrates and products in Chlorobium limicola / Chlorobium phaeobacteroides / Cupriavidus metallidurans / Cytophaga hutchinsonii / Methanococcales / Methanosarcinales / Sulfurisphaera tokodaii: the biotin carboxylase is a subunit of the acetyl CoA carboxylase, ACCase [Auguet 2008]
Cofactors in Chlorobium limicola / Chlorobium phaeobacteroides / Cupriavidus metallidurans / Cytophaga hutchinsonii / Methanococcales / Methanosarcinales / Sulfurisphaera tokodaii: ATP [Auguet 2008]
Metals and ions in Chlorobium limicola / Chlorobium phaeobacteroides / Cupriavidus metallidurans / Cytophaga hutchinsonii / Methanococcales / Methanosarcinales / Sulfurisphaera tokodaii: Mg2+ [Auguet 2008]
Cloning in Chlorobium limicola / Chlorobium phaeobacteroides / Cupriavidus metallidurans / Cytophaga hutchinsonii / Methanococcales / Methanosarcinales / Sulfurisphaera tokodaii: gene accC, DNA and amino acid sequence determination, analysis, and comparison, phylogenetic analysis, and denaturing gradient gel electrophoresis genetic fingerprinting method development and evaluation, overview [Auguet 2008]
Names used in Chlorobium limicola / Chlorobium phaeobacteroides / Cupriavidus metallidurans / Cytophaga hutchinsonii / Methanococcales / Methanosarcinales / Sulfurisphaera tokodaii: biotin carboxylase [Auguet 2008]

Protein in Chloroflexus aurantiacus: Caur_1378 (A9W9X0) (gene accC) [Auguet 2008]
Natural substrates and products in Chloroflexus aurantiacus: ATP + biotin-carboxyl-carrier protein + CO2 -> ADP + phosphate + carboxybiotin-carboxyl-carrier protein [Auguet 2008]
Substrates and products in Chloroflexus aurantiacus: the biotin carboxylase is a subunit of the acetyl CoA carboxylase, ACCase [Auguet 2008]
Cofactors in Chloroflexus aurantiacus: ATP [Auguet 2008]
Metals and ions in Chloroflexus aurantiacus: Mg2+ [Auguet 2008]
Cloning in Chloroflexus aurantiacus: gene accC, DNA and amino acid sequence determination, analysis, and comparison, phylogenetic analysis, and denaturing gradient gel electrophoresis genetic fingerprinting method development and evaluation, overview [Auguet 2008]
Names used in Chloroflexus aurantiacus: biotin carboxylase [Auguet 2008]

Protein in Geotalea uraniireducens: Gura_2907 (A5G5L1) (gene accC) [Auguet 2008]
Natural substrates and products in Geotalea uraniireducens: ATP + biotin-carboxyl-carrier protein + CO2 -> ADP + phosphate + carboxybiotin-carboxyl-carrier protein [Auguet 2008]
Substrates and products in Geotalea uraniireducens: the biotin carboxylase is a subunit of the acetyl CoA carboxylase, ACCase [Auguet 2008]
Cofactors in Geotalea uraniireducens: ATP [Auguet 2008]
Metals and ions in Geotalea uraniireducens: Mg2+ [Auguet 2008]
Cloning in Geotalea uraniireducens: gene accC, DNA and amino acid sequence determination, analysis, and comparison, phylogenetic analysis, and denaturing gradient gel electrophoresis genetic fingerprinting method development and evaluation, overview [Auguet 2008]
Names used in Geotalea uraniireducens: biotin carboxylase [Auguet 2008]

Protein in Halobacterium salinarum: acc (Q9HPP8) (i.e. Halobacterium halobium, gene accC) [Auguet 2008]
Natural substrates and products in Halobacterium salinarum: ATP + biotin-carboxyl-carrier protein + CO2 -> ADP + phosphate + carboxybiotin-carboxyl-carrier protein [Auguet 2008]
Substrates and products in Halobacterium salinarum: the biotin carboxylase is a subunit of the acetyl CoA carboxylase, ACCase [Auguet 2008]
Cofactors in Halobacterium salinarum: ATP [Auguet 2008]
Metals and ions in Halobacterium salinarum: Mg2+ [Auguet 2008]
Cloning in Halobacterium salinarum: gene accC, DNA and amino acid sequence determination, analysis, and comparison, phylogenetic analysis, and denaturing gradient gel electrophoresis genetic fingerprinting method development and evaluation, overview [Auguet 2008]
Names used in Halobacterium salinarum: biotin carboxylase [Auguet 2008]

Protein in Hyperthermus butylicus: Hbut_1157 (A2BLY3) (strain DSM 5456/JCM 9403; gene accC) [Auguet 2008]
Natural substrates and products in Hyperthermus butylicus: ATP + biotin-carboxyl-carrier protein + CO2 -> ADP + phosphate + carboxybiotin-carboxyl-carrier protein [Auguet 2008]
Substrates and products in Hyperthermus butylicus: the biotin carboxylase is a subunit of the acetyl CoA carboxylase, ACCase [Auguet 2008]
Cofactors in Hyperthermus butylicus: ATP [Auguet 2008]
Metals and ions in Hyperthermus butylicus: Mg2+ [Auguet 2008]
Cloning in Hyperthermus butylicus: gene accC, DNA and amino acid sequence determination, analysis, and comparison, phylogenetic analysis, and denaturing gradient gel electrophoresis genetic fingerprinting method development and evaluation, overview [Auguet 2008]
Names used in Hyperthermus butylicus: biotin carboxylase [Auguet 2008]

Protein in Maribacter sp. HTCC2170: A4APF1 (gene accC) [Auguet 2008]
Natural substrates and products in Maribacter sp. HTCC2170: ATP + biotin-carboxyl-carrier protein + CO2 -> ADP + phosphate + carboxybiotin-carboxyl-carrier protein [Auguet 2008]
Substrates and products in Maribacter sp. HTCC2170: the biotin carboxylase is a subunit of the acetyl CoA carboxylase, ACCase [Auguet 2008]
Cofactors in Maribacter sp. HTCC2170: ATP [Auguet 2008]
Metals and ions in Maribacter sp. HTCC2170: Mg2+ [Auguet 2008]
Cloning in Maribacter sp. HTCC2170: gene accC, DNA and amino acid sequence determination, analysis, and comparison, phylogenetic analysis, and denaturing gradient gel electrophoresis genetic fingerprinting method development and evaluation, overview [Auguet 2008]
Names used in Maribacter sp. HTCC2170: biotin carboxylase [Auguet 2008]

Protein in Metallosphaera sedula: Q8J2Z4 (gene accC) [Auguet 2008]
Natural substrates and products in Metallosphaera sedula: ATP + biotin-carboxyl-carrier protein + CO2 -> ADP + phosphate + carboxybiotin-carboxyl-carrier protein [Auguet 2008]
Substrates and products in Metallosphaera sedula: the biotin carboxylase is a subunit of the acetyl CoA carboxylase, ACCase [Auguet 2008]
Cofactors in Metallosphaera sedula: ATP [Auguet 2008]
Metals and ions in Metallosphaera sedula: Mg2+ [Auguet 2008]
Cloning in Metallosphaera sedula: gene accC, DNA and amino acid sequence determination, analysis, and comparison, phylogenetic analysis, and denaturing gradient gel electrophoresis genetic fingerprinting method development and evaluation, overview [Auguet 2008]
Names used in Metallosphaera sedula: biotin carboxylase [Auguet 2008]

Protein in Natronomonas pharaonis: pccA1 (A0A1U7EYC1) (strain DSM 2160/ATCC 35678; gene accC) [Auguet 2008]
Natural substrates and products in Natronomonas pharaonis: ATP + biotin-carboxyl-carrier protein + CO2 -> ADP + phosphate + carboxybiotin-carboxyl-carrier protein [Auguet 2008]
Substrates and products in Natronomonas pharaonis: the biotin carboxylase is a subunit of the acetyl CoA carboxylase, ACCase [Auguet 2008]
Cofactors in Natronomonas pharaonis: ATP [Auguet 2008]
Metals and ions in Natronomonas pharaonis: Mg2+ [Auguet 2008]
Cloning in Natronomonas pharaonis: gene accC, DNA and amino acid sequence determination, analysis, and comparison, phylogenetic analysis, and denaturing gradient gel electrophoresis genetic fingerprinting method development and evaluation, overview [Auguet 2008]
Names used in Natronomonas pharaonis: biotin carboxylase [Auguet 2008]

Protein in Nitrosopumilus maritimus: Nmar_0984 (A9A3E8) (gene accC) [Auguet 2008]
Natural substrates and products in Nitrosopumilus maritimus: ATP + biotin-carboxyl-carrier protein + CO2 -> ADP + phosphate + carboxybiotin-carboxyl-carrier protein [Auguet 2008]
Substrates and products in Nitrosopumilus maritimus: the biotin carboxylase is a subunit of the acetyl CoA carboxylase, ACCase [Auguet 2008]
Cofactors in Nitrosopumilus maritimus: ATP [Auguet 2008]
Metals and ions in Nitrosopumilus maritimus: Mg2+ [Auguet 2008]
Cloning in Nitrosopumilus maritimus: gene accC, DNA and amino acid sequence determination, analysis, and comparison, phylogenetic analysis, and denaturing gradient gel electrophoresis genetic fingerprinting method development and evaluation, overview [Auguet 2008]
Names used in Nitrosopumilus maritimus: biotin carboxylase [Auguet 2008]

Protein in Pelobacter propionicus: Ppro_1336 (A1ANN6) (gene accC) [Auguet 2008]
Natural substrates and products in Pelobacter propionicus: ATP + biotin-carboxyl-carrier protein + CO2 -> ADP + phosphate + carboxybiotin-carboxyl-carrier protein [Auguet 2008]
Substrates and products in Pelobacter propionicus: the biotin carboxylase is a subunit of the acetyl CoA carboxylase, ACCase [Auguet 2008]
Cofactors in Pelobacter propionicus: ATP [Auguet 2008]
Metals and ions in Pelobacter propionicus: Mg2+ [Auguet 2008]
Cloning in Pelobacter propionicus: gene accC, DNA and amino acid sequence determination, analysis, and comparison, phylogenetic analysis, and denaturing gradient gel electrophoresis genetic fingerprinting method development and evaluation, overview [Auguet 2008]
Names used in Pelobacter propionicus: biotin carboxylase [Auguet 2008]

Protein in Polaromonas sp.: Q12EJ0 (strain JS666/ATCC BAA-500; gene accC) [Auguet 2008]
Natural substrates and products in Polaromonas sp.: ATP + biotin-carboxyl-carrier protein + CO2 -> ADP + phosphate + carboxybiotin-carboxyl-carrier protein [Auguet 2008]
Substrates and products in Polaromonas sp.: the biotin carboxylase is a subunit of the acetyl CoA carboxylase, ACCase [Auguet 2008]
Cofactors in Polaromonas sp.: ATP [Auguet 2008]
Metals and ions in Polaromonas sp.: Mg2+ [Auguet 2008]
Cloning in Polaromonas sp.: gene accC, DNA and amino acid sequence determination, analysis, and comparison, phylogenetic analysis, and denaturing gradient gel electrophoresis genetic fingerprinting method development and evaluation, overview [Auguet 2008]
Names used in Polaromonas sp.: biotin carboxylase [Auguet 2008]

Protein in Polynucleobacter asymbioticus QLW-P1DMWA-1: Pnuc_0209 (A4SVB6) (strain QLW-P1DMWA-1; gene accC) [Auguet 2008]
Natural substrates and products in Polynucleobacter asymbioticus QLW-P1DMWA-1: ATP + biotin-carboxyl-carrier protein + CO2 -> ADP + phosphate + carboxybiotin-carboxyl-carrier protein [Auguet 2008]
Substrates and products in Polynucleobacter asymbioticus QLW-P1DMWA-1: the biotin carboxylase is a subunit of the acetyl CoA carboxylase, ACCase [Auguet 2008]
Cofactors in Polynucleobacter asymbioticus QLW-P1DMWA-1: ATP [Auguet 2008]
Metals and ions in Polynucleobacter asymbioticus QLW-P1DMWA-1: Mg2+ [Auguet 2008]
Cloning in Polynucleobacter asymbioticus QLW-P1DMWA-1: gene accC, DNA and amino acid sequence determination, analysis, and comparison, phylogenetic analysis, and denaturing gradient gel electrophoresis genetic fingerprinting method development and evaluation, overview [Auguet 2008]
Names used in Polynucleobacter asymbioticus QLW-P1DMWA-1: biotin carboxylase [Auguet 2008]

Protein in Saccharolobus solfataricus: SSO2786 (Q97V46) (gene accC) [Auguet 2008]
Natural substrates and products in Saccharolobus solfataricus: ATP + biotin-carboxyl-carrier protein + CO2 -> ADP + phosphate + carboxybiotin-carboxyl-carrier protein [Auguet 2008]
Substrates and products in Saccharolobus solfataricus: the biotin carboxylase is a subunit of the acetyl CoA carboxylase, ACCase [Auguet 2008]
Cofactors in Saccharolobus solfataricus: ATP [Auguet 2008]
Metals and ions in Saccharolobus solfataricus: Mg2+ [Auguet 2008]
Cloning in Saccharolobus solfataricus: gene accC, DNA and amino acid sequence determination, analysis, and comparison, phylogenetic analysis, and denaturing gradient gel electrophoresis genetic fingerprinting method development and evaluation, overview [Auguet 2008]
Names used in Saccharolobus solfataricus: biotin carboxylase [Auguet 2008]

References:
[Jager 1996] Jager, W.; Peters-Wendisch, P.G.; Kalinowski, J.; Puhler, A. A Corynebacterium glutamicum gene encoding a two-domain protein similar to biotin carboxylases and biotin-carboxyl-carrier proteins (1996), Arch. Microbiol., 166, 76-82.
[Best 1993] Best, E.A.; Knauf, V.C. Organization and nucleotide sequences of the genes encoding the biotin carboxyl carrier protein and biotin carboxylase protein of Pseudomonas aeruginosa acetyl coenzyme A carboxylase (1993), J. Bacteriol., 175, 6881-6889.
[Shorrosh 1995] Shorrosh, B.S.; Roesler, K.R.; Shintani, D.; van de Loo, F.J.; Ohlrogge, J.B. Structural analysis, plastid localization, and expression of the biotin carboxylase subunit of acetyl-coenzyme A carboxylase from tobacco (1995), Plant Physiol., 108, 805-812.
[Sueda 2004] Sueda, S.; Islam, M.N.; Kondo, H. Protein engineering of pyruvate carboxylase (2004), Eur. J. Biochem., 271, 1391-1400.
[Kimura 2000] Kimura, Y.; Miyake, R.; Tokumasu, Y.; Sato, M. Molecular cloning and characterization of two genes for the biotin carboxylase and carboxyltransferase subunits of acetyl coenzyme A carboxylase in Myxococcus xanthus (2000), J. Bacteriol., 182, 5462-5469.
[Kondo 2004] Kondo, S.; Nakajima, Y.; Sugio, S.; Yong-Biao, J.; Sueda, S.; Kondo, H. Structure of the biotin carboxylase subunit of pyruvate carboxylase from Aquifex aeolicus at 2.2 A resolution (2004), Acta Crystallogr. Sect. D, 60, 486-492.
[Thelen 2002] Thelen, J.J.; Ohlrogge, J.B. The multisubunit acetyl-CoA carboxylase is strongly associated with the chloroplast envelope through non-ionic interactions to the carboxyltransferase subunits (2002), Arch. Biochem. Biophys., 400, 245-257.
[Kondo 2007] Kondo, S.; Nakajima, Y.; Sugio, S.; Sueda, S.; Islam, M.N.; Kondo, H. Structure of the biotin carboxylase domain of pyruvate carboxylase from Bacillus thermodenitrificans (2007), Acta Crystallogr. Sect. D, 63, 885-890.
[Burton 1999] Burton, N.P.; Williams, T.D.; Norris, P.R. Carboxylase genes of Sulfolobus metallicus (1999), Arch. Microbiol., 172, 349-353.
[Auguet 2008] Auguet, J.C.; Borrego, C.M.; Baneras, L.; Casamayor, E.O. Fingerprinting the genetic diversity of the biotin carboxylase gene (accC) in aquatic ecosystems as a potential marker for studies of carbon dioxide assimilation in the dark (2008), Environ. Microbiol., 10, 2527-2536.
[Mochalkin 2008] Mochalkin, I.; Miller, J.R.; Evdokimov, A.; Lightle, S.; Yan, C.; Stover, C.K.; Waldrop, G.L. Structural evidence for substrate-induced synergism and half-sites reactivity in biotin carboxylase (2008), Protein Sci., 17, 1706-1718.
[Mochalkin 2009] Mochalkin, I.; Miller, J.R.; Narasimhan, L.; Thanabal, V.; Erdman, P.; Cox, P.B.; Prasad, J.V.; Lightle, S.; Huband, M.D.; Stover, C.K. Discovery of antibacterial biotin carboxylase inhibitors by virtual screening and fragment-based approaches (2009), ACS Chem. Biol., 4, 473-483.
[Gu 2011] Gu, K.; Chiam, H.; Tian, D.; Yin, Z. Molecular cloning and expression of heteromeric ACCase subunit genes from Jatropha curcas (2011), Plant Sci., 180, 642-649.
[Peters-Wendisch 2012] Peters-Wendisch, P.; Stansen, K.C.; Goetker, S.; Wendisch, V.F. Biotin protein ligase from Corynebacterium glutamicum: role for growth and L: -lysine production (2012), Appl. Microbiol. Biotechnol., 93, 2493-2502.
[Dimou 2012] Dimou, M.; Zografou, C.; Venieraki, A.; Katinakis, P. Functional interaction of Azotobacter vinelandii cytoplasmic cyclophilin with the biotin carboxylase subunit of acetyl-CoA carboxylase (2012), Biochem. Biophys. Res. Commun., 424, 736-739.
[Broussard 2015] Broussard, T.C.; Pakhomova, S.; Neau, D.B.; Bonnot, R.; Waldrop, G.L. Structural analysis of substrate, reaction intermediate, and product binding in Haemophilus influenzae biotin carboxylase (2015), Biochemistry, 54, 3860-3870 .
[Brylinski 2014] Brylinski, M.; Waldrop, G.L. Computational redesign of bacterial biotin carboxylase inhibitors using structure-based virtual screening of combinatorial libraries (2014), Molecules, 19, 4021-4045 .